Pathway figure: Reconciling the different roles of Gsk3B in “naïve” and “primed” pluripotent stem cells
Paper: Reconciling the different roles of Gsk3β in “naïve” and “primed” pluripotent stem cells. Amar M. Singh, et al. Cell Cycle. 2012 Aug 15;11(16):2991-2996. PMC3442909
Possible Homo sapiens genes, matched automatically to the figure's text: MAPK3, PIK3CG, GSK3A, MAPK1, PIK3R3, PIK3CD, CTNNB1, AKT1, PIK3CB, GSK3B, AKT3, MYC, AKT2, PIK3CA, PIK3R4, PIK3R6, PIK3R5

Caption: Figure 4. Gsk3β exists in different regulatory networks in pluripotent stem cells. Our findings suggest that in mPSCs, Gsk3β activity is primarily linked to the canonical PI3K pathway and targets substrates such a Nanog and c-myc. In hPSCs, Gsk3β forms complexes with Erk and is directed toward the canonical Wnt pathway and members of the “β-catenin destruction complex.” These data suggest that Gsk3β is recruited into additional signaling pathways as naïve cells transition to primed PSCs.
